Automatic matches of the figure's words to Homo sapiens gene names (unchecked): CGAS, TBK1, IRF3

Caption: Cyclic GMP-AMP (cGAMP) synthase (cGAS) detects cytosolic DNA originating from external sources, such as viral and bacterial infections, as well as internal sources, including damaged DNA from the nucleus and mitochondria. When DNA is released into the cytoplasm, cGAS synthesizes cGAMP in response. cGAMP then interacts with stimulator of interferon genes (STING), leading to its dimerization and oligomerization at the endoplasmic reticulum. This activation of STING initiates two distinct signaling pathways: the proinflammatory signaling pathway via NF-κB and the immune response signaling pathway via the interferon regulatory factor 3/interferon α (IRF3/IFNα) pathway. These pathways collectively regulate a variety of cellular processes, including cell proliferation, inflammation, immune responses, and cell death
Paper: Cyclic GMP-AMP Synthase in Cancer Prevention. Weidong Chen, et al. J Cancer Prev. 2023 Dec 30;28(4). PMC10774482, F1
Pathway figure: Canonical signaling pathways of cGAS
